MNXR165691: [protein ADP-ribosylarginine] hydrolase

Reaction: L-arginyl-[protein] (MNXM1090164) + ADP-beta-D-ribose (MNXM1104545) = N(omega)-(ADP-D-ribosyl)-L-arginyl-[protein] (MNXM1091029) + H2O (WATER)
Not balanced or not checked.
Compounds:
- L-arginyl-[protein] (MNXM1090164; rheaG:10532)
- ADP-beta-D-ribose (MNXM1104545; chebi:191409), C15H23N5O14P2, charge 0, SMILES NC1=C2N=CN([C@@H]3O[C@H](COP(=O)(O)OP(=O)(O)OC[C@H]4O[C@@H](O)[C@H](O)[C@@H]4O)[C@@H](O)[C@H]3O)C2=NC=N1
- N(omega)-(ADP-D-ribosyl)-L-arginyl-[protein] (MNXM1091029; rheaG:15087)
- H2O (WATER; mnx:WATER), H2O, charge 0, SMILES [H]O[H]
EC numbers: 3.2.2.19 ([protein ADP-ribosylarginine] hydrolase)

The same reaction in each source database:
- Rhea 14885: N(omega)-(ADP-D-ribosyl)-L-arginyl-[protein] + H2O = ADP-D-ribose + L-arginyl-[protein]
